tRNA Charging 2

Organism: Pseudomonas aeruginosa PAO1
Source: PAMDB

Proteins
Alanyl-tRNA synthetase (alaS, PA0903); Arginyl-tRNA synthetase (argS, PA5051); Aspartyl-tRNA synthetase (aspS, PA0963); Cysteinyl-tRNA synthetase (cysS, PA1795); Glycyl-tRNA synthetase alpha subunit (glyQ, PA0009); Glycyl-tRNA synthetase beta subunit (glyS, PA0008); Histidyl-tRNA synthetase (hisS, PA3802); Isoleucyl-tRNA synthetase (ileS, PA4560); Leucyl-tRNA synthetase (leuS, PA3987); Lysyl-tRNA synthetase (lysS, PA3700); Methionyl-tRNA synthetase (metG, PA3482); Phenylalanyl-tRNA synthetase alpha chain (pheS, PA2740); Prolyl-tRNA synthetase (proS, PA0956); Seryl-tRNA synthetase (serS, PA2612)

Metabolites
L-Tyrosine; Adenosine diphosphate; L-Phenylalanine; L-Alanine; L-Proline; L-Threonine; L-Asparagine; L-Isoleucine; L-Histidine; L-Lysine; L-Serine; L-Aspartic acid; Pyrophosphate; Adenosine monophosphate; L-Arginine; Hydrogen Ion; Adenosine triphosphate; L-Cysteine; L-Glutamine; L-Leucine; L-Methionine; L-Valine; L-Tryptophan; Glycine; L-Glutamic acid